# NUP88
Organism: Homo sapiens
Identifier: Q99567
Protein name: Nuclear pore complex protein Nup88

Regulation collected from pathway and interaction resources:
1. ATM (Serine-protein kinase ATM) acts on NUP88 [SPIKE; PMID 17525332]
2. Signalling regulators without a cited paper, each activates NUP88: RCC1 [Wang]
3. ESR1 (Estrogen receptor) regulates transcription of NUP88 [HTRIdb; PMID 18414489]
4. Binding partners, no direction known: CD82 [HPRD, SPIKE; PMID 16169070]; NUP205 [HINT, Wang; PMID 35679397]; NUP214 [HINT, HPRD, IntAct, Wang; PMID 33961781, 35271311, 35679397, 9488438, 30021884]; NUP43 [HINT, Wang; PMID 35679397]; NUP62 [HINT, HuRI, IntAct; PMID 33961781, 35679397, 32296183]; NUP85 [HINT, Wang; PMID 35679397]; NUP88 [HINT, HPRD; PMID 11248054, 12589057]; NUP98 [BioGRID, HINT, HPRD, Wang; PMID 22480613, 12589057, 33961781, 35679397, 35679405]

Intercellular roles and location: intracellular